Possible Homo sapiens genes, matched automatically to the figure's text: SMAD2, SMAD3, SMAD7, SMAD6, SMAD4, PTEN, BAD, ERF, MYC, FOS

Caption: The major signaling pathways stimulated by receptor tyrosine kinases (RTKs) and TGF-β receptors are shown schematically. Note that TGF-β can stimulate both the canonical pathway, and non-canonical pathways (not shown), including some components which are listed here under RTK. Activation of the phospholipid PI3K pathway may be achieved by binding of the regulatory p85 subunit to an activated RTK or through the activation of the small GTP-binding protein RAS. On activation, PI3K induces formation of phosphatidylinositol(3,4,5)-phosphate (PIP3), which serves as a docking site for proteins containing phospholipid-binding domains (e.g., PH domains), including protein kinase B and AKT. Recruitment of AKT to the membrane enables its phosphorylation on two stimulatory residues; one of these phosphorylation events (threonine-308) is mediated by PDK, whereas the other (serine-473) is mediated by mTorC2. PTEN and INPP4B are phophatases that abolish AKT activation and act as tumor suppressors. AKT has a large number of substrates that regulate mainly survival and metabolism. One example is the proapoptotic protein BAD, which is inhibited following phosphorylation by AKT. BAD induces permeabilization of the mitochondrial membrane to enable release of cytochrome C. The latter is involved in the generation of a protein complex known as the apoptosome, which cleaves pro-caspases to generate the active form of caspase-9. The ERK pathway is a multiple layer kinase cascade, in which the most distal MAPK elements are activated on tyrosine/threonine phosphorylation. In the ERK1/2 kinase pathway, binding of a ligand to an RTK enables auto-phosphorylation and recruitment of adaptors like GRB2 and SHC. The adaptors mediate recruitment of a GTP/GDP exchange protein, SOS, which loads GTP onto RAS. Active, GTP-loaded RAS molecules stimulate RAF kinases, which instigate the cascade leading to MEK (MAPK kinase) and then to ERK activation. Active ERK molecules translocate to the nucleus to stimulate multiple transcription programs essential for cell cycle progression and cell migration. The phopholipase Cγ-protein kinase C (PKC) pathway is instigated on recruitment of PLCγ to ligand-bound receptors. The activated enzyme hydrolyzes phosphatidylinositol 4,5-bisphosphate (PIP2) to form two second messengers, diacylglycerol (DAG) and inositol 1,4,5-triphosphate (IP3). Binding of IP3 to receptors on the membrane of the endoplasmic reticulum leads to Ca2+ release. Free cytosolic calcium ions, together with DAG, activate members of the protein kinase C (PKC) family, resulting in the phosphorylation of various effector proteins. In addition, cytosolic Ca2+ activates the calcium/calmodulin-dependent protein kinases and phosphatases. The SMAD signaling pathway is the canonical signaling pathway of TGF-β family members. TGF-β dimers bind to a type II receptor, which recruits and phosphorylates a type I receptor. The type I receptor then recruits and phosphorylates a receptor-regulated SMAD (R-SMAD). R-SMAD then binds to the common SMAD (SMAD4) to form a heterodimeric complex. This complex then translocates into the nucleus, where it acts as a transcription factor.
Paper: Roles for Growth Factors in Cancer Progression. Esther Witsch, et al. Physiology (Bethesda). ;25(2):85-101. PMC3062054, FIGURE 2
Pathway figure: Roles for Growth Factors in Cancer Progression
